Potential molecular mechanism underlying Alzheimer's disease neuropathology
Metabolic dysregulation in Alzheimer's disease: A brain metabolomics approach. Anke Hüls, et al. Alzheimers Dement. 2025 Sep;21(9). PMC12423944, F3

The potential molecular mechanism underlying Alzheimer's disease neuropathology. Metabolites in blue denote a negative association, and metabolites in orange denote a positive association. The gray shaded pathways were found to be significant pathways in enrichment analysis. Other pathways and metabolites are provided for biological context but were not explicitly identified in this research. Solid arrows represent metabolites/pathways directly associated with each other. Dashed lines represent a biochemical pathway linking metabolites not shown for clarity. α‐D‐galactose‐1P, alpha‐D‐galactose 1‐phosphate; ADP ribose, adenosine 5′‐diphosphoribos; D‐fructose‐6P, D‐fructose 6‐phosphate; D‐glucose‐6P, D‐glucose 6‐phosphate; D‐mannose‐6P, D‐mannose 6‐phosphate; GDP, guanosine 5′‐diphosphate; IMP, inosine 5′‐phosphate; Meta., metabolism; UDP‐glucose, uridine 5′‐diphosphoglucose
